Caproic Acid-Producing Bacteria in Chinese Baijiu Brewing
Caproic Acid-Producing Bacteria in Chinese Baijiu Brewing. Siqi Yuan, et al. Front Microbiol. 2022;13:883142. PMC9114508, F1

Metabolic pathway of caproic acid production by microorganisms.
